Interferon alpha/beta signaling

Organism: Homo sapiens
Source: Reactome R-HSA-909733; GO: type I interferon-mediated signaling pathway (GO:0060337)

Type I interferons (IFNs) are composed of various genes including IFN alpha (IFNA), beta (IFNB), omega, epsilon, and kappa. In humans the IFNA genes are composed of more than 13 subfamily genes, whereas there is only one IFNB gene. The large family of IFNA/B proteins all bind to a single receptor which is composed of two distinct chains: IFNAR1 and IFNAR2. The IFNA/B stimulation of the IFNA receptor complex leads to the formation of two transcriptional activator complexes: IFNA-activated-factor (AAF), which is a homodimer of STAT1 and IFN-stimulated gene factor 3 (ISGF3), which comprises STAT1, STAT2 and a member of the IRF family, IRF9/P48. AAF mediates activation of the IRF-1 gene by binding to GAS (IFNG-activated site), whereas ISGF3 activates several IFN-inducible genes including IRF3 and IRF7.
PMID: 8621447, 8605876, 8702790, 17969444

Parent pathway: Interferon Signaling
Child pathways:
- Regulation of IFNA/IFNB signaling

Steps, following the curated links (steps without a link are placed after those that make their inputs):

Step 1. IFNAR2:JAK1:STAT2 binds type 1 interferon analogs
Inputs: type 1 interferon analogs [extracellular region] + IFNAR2:JAK1:STAT2 [plasma membrane]
Outputs: IFNAR2:JAK1:STAT2:type 1 interferon analogs [plasma membrane]
Natural ligands of the IFNAR1/2 receptor include interferon beta (IFNB), interferon alpha (IFNA) and interferon kappa (IFNK, also called IFN-epsilon), with binding affinity to the receptor decreasing in that order. However, weaker binding still triggers the signal, but differs in the pathways that are activated. Specifically, the antiviral response is always triggered but an additional antiproliferative program appears to require stronger binding like that from IFNB (Schreiber, 2020). Recombinant interferon alpha and beta, and their pegylated versions (peginterferon-alfa and peginterferon-beta) are widely applied in cancer, multiple sclerosis and viral infections.
The type I interferon beta (IFNB) is a key modulator of the immune defence against viruses. SARS-CoV-2, the coronavirus that causes Covid-19, appears to suppress production of types I and III IFNs as part of its strategy to evade immune detection and destruction (Hadjadj et al. 2020, Blanco-Melo et al. 2020). Administering recombinant human IFNB1 is suggested to reactivate the anti-viral immune response against SARS-CoV-2 (Davoudi-Monfared et al. 2020). In a small trial, direct lung delivery via a nebuliser showed Covid-19 patients were more than twice as likely to recover from the disease as those on placebo (Monk et al, 2021). In another small trial, time to clinical improvement in the group receiving IFNB1b was significantly shorter than the control group (Rahmani et al, 2020).
The recombinant human interferons IFNB1a and INFB1b are approved drugs for the treatment of multiple sclerosis (Schwid & Panitch 2007, Comi et al. 2001, Freedman 2014), so safety has been established. At the moment 23 trials with IFNB1A for the treatment of COVID-19 are underway, 7 of them using inhaled application.
IFNA is used in antiviral therapy, mostly for treating hepatitis B and hepatitis C, often in combination with other antiviral drugs. In one small uncontrolled COVID-19 trial, nebulized IFN-α2b had positive effects on virus load and blood markers (Zhou et al, 2020).
In addition to recombinant and pegylated IFN with an amino acid sequence nearly identical to wild-type, there have been attempts to optimize binding properties by scrambling the wild-type sequence and picking versions out of the mix that show an improvement. One such product, novaferon was approved in China as cancer treatment, and in a randomized, open-label, parallel-group trial it showed antiviral effects in COVID-19 patients (Zheng et al, 2020). Further trials are underway (NCT04669015, NCT04708158).
Where:
  type 1 interferon analogs = any of recombinant IFNA2a (4960), recombinant IFNA2b (8338), recombinant IFNB1a (8339), recombinant IFNB1b (8340), peginterferon alfa-2a (47205819), peginterferon alfa-2b (7462), peginterferon beta-1a (7637)
  IFNAR2:JAK1:STAT2 = complex of STAT2, IFNAR2-2, JAK1
  IFNAR2:JAK1:STAT2:type 1 interferon analogs = complex of type 1 interferon analogs, IFNAR2:JAK1:STAT2
PMID: 32661006, 32661059, 25371710, 32416070, 18035202, 33193462, 33396578, 11377645, 33189161, 32758689, 33117408, 32574262, 32862111

Step 2. IFNAR2:JAK1:STAT2 binds JAK1,2 inhibitors
Inputs: IFNAR2:JAK1:STAT2 [plasma membrane] + JAK1,2 inhibitors [cytosol]
Outputs: IFNAR2:JAK1:STAT2:JAK1,2 inhibitors [plasma membrane]
The Janus kinases (JAKs) are a family of intracellular tyrosine kinases that play an essential role in the signaling of numerous cytokines that have been implicated in the pathogenesis of inflammatory diseases. JAK1 binds to and is inhibited by several small molecule drugs (Clark et al. 2014, Fridman et al. 2010). Drugs that inhibit these kinases such as baricitinib, tofacitinib, delgocitinib and ruxolitinib are thus plausible candidates for treatment of severe host inflammatory reactions to viral infection (Peterson et al. 2020, Richardson et al. 2020).
Where:
  JAK1,2 inhibitors = any of LY3009104, INC424, CP-690550, delgocitinib
  LY3009104 = baricitinib [Guide to Pharmacology:7792]
  INC424 = ruxolitinib [Guide to Pharmacology:5688]
  CP-690550 = tofacitinib [Guide to Pharmacology:5677]
  delgocitinib = delgocitinib [Guide to Pharmacology:9619]
  IFNAR2:JAK1:STAT2:JAK1,2 inhibitors = complex of IFNAR2:JAK1:STAT2, JAK1,2 inhibitors
PMID: 24417533, 20130243, 32511913, 20363976, 32278797, 32032529

Step 3. IFN alpha/beta binds to IFNAR2
Inputs: IFNA/B [extracellular region] + IFNAR2:JAK1:STAT2 [plasma membrane]
Outputs: IFNA/B:IFNAR2:JAK1:STAT2 [plasma membrane]
Activated by: IFNAR2:JAK1:STAT2:type 1 interferon analogs [plasma membrane]
Inhibited by: IFNAR2:JAK1:STAT2:JAK1,2 inhibitors [plasma membrane]
The ligand IFNalpha/beta (IFNA/B), interacts independently with the two interferon receptor subunits. Based on detailed binding studies with the extracellular domains of the receptor subunits tethered onto solid-supported membranes, a two-step binding mechanism was experimentally confirmed, where the ligand binds first to one of the receptor subunits and then recruits the second subunit (Gavutis et al. 2005). The efficiency of recruitment of the IFNA receptor subunits by the IFN ligand depends on the absolute and relative concentration of the receptor subunits.
IFNAR2 chain constitutively associates with JAK1 kinase in its cytoplasmic domain. In addition IFNAR2 also binds STAT2 in a constitutive manner and this interaction is biochemically different from the interaction of STAT2 with phosphorylated IFNAR1. Although this interaction facilitates the recruitment of STAT2 to the receptors, the biological significance of this constitutive STAT2 interaction to IFNAR2 remains unclear (Nguyen et al, 2002). IFNAR2 not only associates with STAT2, but also with STAT1 and this binding of STAT1 to IFNAR2 depends on the presence of STAT2 but not vice versa.
IFNA/B may first bind to the high-affinity subunit IFNAR2 and subsequently recruit IFNAR1 in a transient fashion (Lamken et al. 2004). Different type I IFNs interact differently with the two IFNA receptor (IFNAR) subunits, IFNB generates a more stable signaling complex than IFNA subtypes. The interaction between IFNalpha2 (IFNA2) and IFNAR2 has an affinity in the nM range, whereas the affinity of the interaction with INFB is about tenfold tighter.
Where:
  IFNA/B = any of IFNA, IFNB1
  IFNA = any of IFNA10, IFNA14, IFNA16, IFNA17, IFNA2, IFNA21, IFNA4, IFNA5, IFNA6, IFNA7, IFNA8, IFNA1
  IFNA/B:IFNAR2:JAK1:STAT2 = complex of IFNA/B, IFNAR2:JAK1:STAT2
PMID: 9121453, 9334213, 11786546, 15778442, 15312780, 10395669, 12842042, 17969444, 8156998
Leads to: step 4

Step 4. Recruitment of IFNAR1
Inputs: IFNAR1:TYK2 + IFNA/B:IFNAR2:JAK1:STAT2
Outputs: IFNA/B:IFNAR2:JAK1:STAT2:IFNAR1:TYK2
Location: plasma membrane
Inhibited by: IFNAR1:TYK2:TYK2 inhibitors
The extracellular domain of IFNAR1 is atypical, consisting of a tandem array of four FNIII domains and the first three N-terminal FNIII domains are involved in ligand recognition. IFNAR1 is recruited to the binary complex (IFNA/B:IFNAR2) on the membrane to form the ternary complex (IFNAR2:IFNA/B:IFNAR1). TYK2 kinase is pre-associated with IFNAR1 and JAK1 with IFNAR2. The binding of IFNA/B to IFNA receptors brings these JAK kinase together, allowing cross-phosphorylation and kinase activation.
Where:
  IFNAR1:TYK2 = complex of IFNAR1, TYK2
  IFNA/B:IFNAR2:JAK1:STAT2:IFNAR1:TYK2 = complex of IFNAR1:TYK2, IFNA/B:IFNAR2:JAK1:STAT2
  IFNAR1:TYK2:TYK2 inhibitors = complex of TYK2 inhibitors, IFNAR1:TYK2
  TYK2 inhibitors = any of LY3009104, INC424, CP-690550
PMID: 15449939, 16171819, 15312780, 17969444
Leads to: step 5
Leads on, in another pathway, to: Inhibition of JAK kinase activity by SOCS1/3 (in Regulation of IFNA/IFNB signaling)

Step 5. Activation of JAK kinases
Inputs: IFNA/B:IFNAR2:JAK1:STAT2:IFNAR1:TYK2 [plasma membrane] + 3 ATP [cytosol]
Outputs: IFNA/B:IFNAR2:p-JAK1:STAT2:IFNAR1:p-TYK2 [plasma membrane] + 3 ADP [cytosol]
Enzyme or catalyst: IFNA/B:IFNAR2:JAK1:STAT2:IFNAR1:TYK2 [plasma membrane], protein tyrosine kinase activity (EC 2.7.10.2)
Inhibited by: p-TYK2:p-IFNAR1:SOCS-1/SOCS-3:IFNA/B:IFNAR2:p-JAK1:STAT2 [plasma membrane] (active unit: SOCS-1 and SOCS-3)
The two chains IFNAR1 and IFNAR2 are pre-associated with the JAK kinases TYK2 and JAK1, respectively. Receptor heterodimerization brings these JAK kinases into close proximity and they are activated by reciprocal trans-phosphorylation. Tyr-1054 and Tyr-1055 within the activation loop of TYK2 sub-domain VII are critical for TYK2 activation. For JAK1 two tyrosine residues with in the KEYY motif (Tyr 1034 and Tyr 1035) of the kinase domain are thought to be transphosphorylated.
Where:
  IFNA/B:IFNAR2:p-JAK1:STAT2:IFNAR1:p-TYK2 = complex of IFNA/B:IFNAR2:p-JAK1:STAT2, IFNAR1:p-TYK2
  IFNA/B:IFNAR2:p-JAK1:STAT2 = complex of IFNAR2:p-JAK1:STAT2, IFNA/B
  IFNAR2:p-JAK1:STAT2 = complex of p-JAK1 {O4'-phospho-L-tyrosine}, STAT2, IFNAR2-2
  IFNAR1:p-TYK2 = complex of IFNAR1, p-TYK2 {O4'-phospho-L-tyrosine at 1055, O4'-phospho-L-tyrosine at 1054}
  p-TYK2:p-IFNAR1:SOCS-1/SOCS-3:IFNA/B:IFNAR2:p-JAK1:STAT2 = complex of p-IFNAR1:p-TYK2:SOCS-1/SOCS-3, IFNA/B:IFNAR2:p-JAK1:STAT2
  p-IFNAR1:p-TYK2:SOCS-1/SOCS-3 = complex of p-TYK2 {O4'-phospho-L-tyrosine at 1055, O4'-phospho-L-tyrosine at 1054}, SOCS-1 and SOCS-3, p-IFNAR1
  SOCS-1 and SOCS-3 = any of SOCS1, SOCS3
  p-IFNAR1: with O4'-phospho-L-tyrosine at 466, O4'-phospho-L-tyrosine at 481
PMID: 9334213, 8702790, 11100472
Leads to: step 6
Leads on, in another pathway, to: Dephosphorylation of TYK2 by PTP1B (in Regulation of IFNA/IFNB signaling)

Step 6. Phosphorylation of INFAR1 by TYK2
Inputs: IFNA/B:IFNAR2:p-JAK1:STAT2:IFNAR1:p-TYK2 [plasma membrane] + 2 ATP [cytosol]
Outputs: IFNA/B:IFNAR2:p-JAK1:STAT2:p-IFNAR1:p-TYK2 [plasma membrane] + 2 ADP [cytosol]
Enzyme or catalyst: IFNA/B:IFNAR2:p-JAK1:STAT2:IFNAR1:p-TYK2 [plasma membrane], protein tyrosine kinase activity (active unit: p-TYK2 {O4'-phospho-L-tyrosine at 1055, O4'-phospho-L-tyrosine at 1054}) (EC 2.7.10.2)
TYK2 functions as part of a receptor complex to trigger intracellular signaling in response to IFNA/B. TYK2 bound to IFNAR1 subunit is activated in response to IFNA/B treatment and this in turn phosphorylates two tyrosine residues Y466 and Y481 in the juxta-membrane region of IFNAR1.
Where:
  IFNA/B:IFNAR2:p-JAK1:STAT2:p-IFNAR1:p-TYK2 = complex of p-IFNAR1:p-TYK2, IFNA/B:IFNAR2:p-JAK1:STAT2
  p-IFNAR1:p-TYK2 = complex of p-TYK2 {O4'-phospho-L-tyrosine at 1055, O4'-phospho-L-tyrosine at 1054}, p-IFNAR1
PMID: 8605876, 7526154
Leads to: step 7

Step 7. Recruitment of STAT2 to p-IFNAR1
Inputs: IFNA/B:IFNAR2:p-JAK1:STAT2:p-IFNAR1:p-TYK2 [plasma membrane] + STAT2 [cytosol]
Outputs: IFNA/B:IFNAR2:p-JAK1:STAT2:p-IFNAR1:p-TYK2:STAT2 [plasma membrane]
Inhibited by: multiubiquitinated STAT2 [cytosol]
Phosphorylated tyrosine residue 466 on IFNAR1 acts as a docking site for STAT2. Latent STAT2 is recruited to this phosphotyrosine residue via its SH2 domain (Yan et al, 1996). Infection by human respiratory syncytial virus (hRSV) leads to loss of STAT2 by ubiquitination, catalyzed by a hRSV NS1 complex with elongin C (ELOC) and cullin-5 (CUL5) acting as an E3 ubiquitin ligase, and subsequent proteasomal STAT2 degradation (Elliott et al, 2007).
Where:
  IFNA/B:IFNAR2:p-JAK1:STAT2:p-IFNAR1:p-TYK2:STAT2 = complex of IFNAR2:p-JAK1:STAT2, IFNA/B, STAT2:p-IFNAR1:p-TYK2
  STAT2:p-IFNAR1:p-TYK2 = complex of STAT2, p-TYK2 {O4'-phospho-L-tyrosine at 1055, O4'-phospho-L-tyrosine at 1054}, p-IFNAR1
  multiubiquitinated STAT2 = complex of STAT2, 4 ubiquitin
  ubiquitin = any of RPS27A(1-76), UBA52(1-76), UBB(1-76), UBB(77-152), UBB(153-228), UBC(1-76), UBC(77-152), UBC(153-228), UBC(229-304), UBC(305-380), UBC(381-456), UBC(457-532), UBC(533-608), UBC(609-684)
PMID: 17251292, 8605876
Leads to: step 8

Step 8. Phosphorylation of STAT2
Inputs: ATP [cytosol] + IFNA/B:IFNAR2:p-JAK1:STAT2:p-IFNAR1:p-TYK2:STAT2 [plasma membrane]
Outputs: ADP [cytosol] + IFNA/B:IFNAR2:p-JAK1:STAT2:p-IFNAR1:p-TYK2:p-STAT2 [plasma membrane]
Enzyme or catalyst: IFNA/B:IFNAR2:p-JAK1:STAT2:p-IFNAR1:p-TYK2:STAT2 [plasma membrane], protein tyrosine kinase activity (active unit: p-TYK2 {O4'-phospho-L-tyrosine at 1055, O4'-phospho-L-tyrosine at 1054}) (EC 2.7.10.2)
STAT2 recruited to the IFNAR1 subunit then becomes tyrosine phosphorylated on residue 690 by TYK2 kinase. This phosphotyrosine provides a docking site for recruitment of STAT1 to IFNAR1, which is then tyrosine phosphorylated and activated.
Where:
  IFNA/B:IFNAR2:p-JAK1:STAT2:p-IFNAR1:p-TYK2:p-STAT2 = complex of IFNAR2:p-JAK1:STAT2, p-STAT2:p-IFNAR1:p-TYK2, IFNA/B
  p-STAT2:p-IFNAR1:p-TYK2 = complex of p-TYK2 {O4'-phospho-L-tyrosine at 1055, O4'-phospho-L-tyrosine at 1054}, p-IFNAR1, p-STAT2
  p-STAT2: with O4'-phospho-L-tyrosine at 690
PMID: 10542297, 16987978, 8197134
Leads to: step 9, step 12

Step 9. Phosphorylation of STAT1
Inputs: STAT1 alpha/beta [cytosol] + IFNA/B:IFNAR2:p-JAK1:STAT2:p-IFNAR1:p-TYK2:p-STAT2 [plasma membrane] + ATP [cytosol]
Outputs: ADP [cytosol] + IFNA/B:IFNAR2:p-JAK1:STAT2:p-IFNAR1:p-TYK2:p-STAT2:p-STAT1 [plasma membrane]
Enzyme or catalyst: IFNA/B:IFNAR2:p-JAK1:STAT2:p-IFNAR1:p-TYK2:p-STAT2 [plasma membrane], protein tyrosine kinase activity (active unit: p-JAK1 {O4'-phospho-L-tyrosine}) (EC 2.7.10.2)
Inhibited by: STAT1,STAT2:N [cytosol] (active unit: N dimer) | SHP1,SHP2 [cytosol]
Phosphotyrosine on STAT2 acts as docking site for STAT1 molecules. STAT1 binds to phosphorylated STAT2 and this is followed by STAT1 phosphorylation on tyrosine residue 701 (Y701). These STATs recruited to the phosporylated IFNAR1 form two distinct transcriptional activator complexes, namely, IFN-alpha-activated factor (AAF) and IFN-stimulated gene factor 3 (ISGF3). AAF is a homodimer of STAT1, whereas ISGF3 is a heterotrimeric complex of STAT1, STAT2 and IRF9 (also known as p48 or ISGF3gamma) (Honda et al. 2005).
Protein tyrosine phosphatases SHP-1 and SHP-2 dephosphorylate JAK1 and STAT1 and suppress their signaling.
SARS-CoV-2 nucleoprotein (N) binds to both STAT1 and STAT2, prevents their phosphorylation, and suppresses their nuclear translocation induced by IFN (Mu J et al. 2020).
Where:
  STAT1 alpha/beta = any of STAT1-1, STAT1-2
  IFNA/B:IFNAR2:p-JAK1:STAT2:p-IFNAR1:p-TYK2:p-STAT2:p-STAT1 = complex of IFNAR2:p-JAK1:STAT2, IFNA/B, p-STAT2:p-STAT1:p-IFNAR1:p-TYK2
  p-STAT2:p-STAT1:p-IFNAR1:p-TYK2 = complex of p-STAT2:p-STAT1, p-TYK2 {O4'-phospho-L-tyrosine at 1055, O4'-phospho-L-tyrosine at 1054}, p-IFNAR1
  p-STAT2:p-STAT1 = complex of p-STAT1, p-STAT2
  p-STAT1 = any of p-STAT1-alpha {O4'-phospho-L-tyrosine at 701}, p-STAT1-beta
  p-STAT1-beta: with O4'-phospho-L-tyrosine at 701
  STAT1,STAT2:N = complex of N dimer, STAT1,STAT2
  N dimer = complex of 2 SUMO1-K62-ADPr-p-11S,2T-metR95,177-N {sumoylated lysine at 61, adenosine diphosphoribosyl (ADP-ribosyl) modified residue, O-phospho-L-serine at 188, O-phospho-L-serine at 206, O-phospho-L-serine at 176, O-phospho-L-serine at 180, O-phospho-L-serine at 184, O-phospho-L-serine at 194, O-phospho-L-threonine at 198, O-phospho-L-serine at 202, O-phospho-L-serine at 201, O-phospho-L-threonine at 205, O-phospho-L-serine at 23, O-phospho-L-serine at 79, O-phospho-L-serine at 183, omega-N-methyl-L-arginine at 95, omega-N-methyl-L-arginine at 177}
  STAT1,STAT2 = any of STAT1, STAT2
  SHP1,SHP2 = any of PTPN6, PTPN11
PMID: 32953130, 8232552, 10982844, 16214811
Leads to: step 10
Leads on, in another pathway, to: Dephosphorylation of STAT1 by SHP2 (in Regulation of IFNA/IFNB signaling)

Step 10. Release of p-STAT2:p-STAT1 dimer
Inputs: IFNA/B:IFNAR2:p-JAK1:STAT2:p-IFNAR1:p-TYK2:p-STAT2:p-STAT1 [plasma membrane]
Outputs: IFNA/B:IFNAR2:p-JAK1:STAT2:p-IFNAR1:p-TYK2 [plasma membrane] + p-STAT2:p-STAT1 [cytosol]
The phosphorylated STAT2:STAT1 heterodimers thus formed disassociate from the IFNAR1 subunit and translocates to the nucleus.
PMID: 8621447, 17351669
Leads to: step 11

Step 11. Interaction of IRF9 with p-STAT2:p-STAT1
Inputs: p-STAT2:p-STAT1 + IRF9
Outputs: ISGF3
Location: cytosol
The phosphorylated STAT2:STAT1 heterodimer associates with interferon-regulating factor 9 (IRF9) to form the interferon-stimulated gene factor 3 (ISGF3) complex.
Where:
  ISGF3 = complex of p-STAT2:p-STAT1, IRF9
PMID: 9242679, 8621447, 7537377
Leads to: step 13

Step 12. Formation of p-STAT1 homodimer
Inputs: 2 STAT1-1 + 2 ATP
Outputs: 2 ADP + p-Y701-STAT1-1 dimer
Location: cytosol
Enzyme or catalyst: IFNA/B:IFNAR2:p-JAK1:STAT2:p-IFNAR1:p-TYK2:p-STAT2 [plasma membrane], protein tyrosine kinase activity (active unit: p-JAK1 {O4'-phospho-L-tyrosine}) (EC 2.7.10.2)
Under certain conditions type I IFNs, IFNA/B are able to activate genes through a second STAT-based signaling cascade enabling the formation of p-STAT1:p-STAT1 homodimers called IFNA-activated-factor (AAF).
Where:
  p-Y701-STAT1-1 dimer = complex of 2 p-STAT1-alpha {O4'-phospho-L-tyrosine at 701}
PMID: 7510216, 17351669
Leads to: step 13

Step 13. p-STAT1 dimer binds KPNA1
Inputs: p-STAT1 dimer, ISGF3 + 2 KPNA1
Outputs: p-STAT1 dimer:KPNA1
Location: cytosol
Upon viral infection, type I interferons (IFNs), such as IFN-a/b, stimulate the transcription of antiviral interferon-stimulated genes (ISGs) by triggering phosphorylation, dimerization of signal transducer and activator of transcription 1 (STAT1) and STAT2, formation of interferon-stimulated gene factor 3 (ISGF3) complex with interferon regulatory factor 9 (IRF9), and nuclear translocation of ISGF3 complex (Stark GR et al. 2012). STAT1 contains a nonclassical nuclear localization signal (NLS) sequence which is exposed only upon phosphorylation‑induced homo‑ or heterodimerization of STAT1 (Nardozzi J et al. 2010; Fagerlund R et al. 2002; McBride KM et al. 2002). In the cytoplasm, the nonclassical NLS‑containing STAT1 dimers are initially recognized by an adaptor molecule, importin subunit α‑5 (also known as karyopherin subunit α‑1 or KPNA1) (McBride KM et al. 2002; Nardozzi J et al. 2010). KPNA1 then recruits importin β‑1 (karyopherin subunit β-1 or KPNB1) via the N‑terminal importin β binding (IBB) domain of KPNA1 to form the NLS‑cargo:KPNA1:KPNB1 ternary complex (Cingolani G et al. 1999).
Where:
  p-STAT1 dimer, ISGF3 = any of p-Y701-STAT1-1 dimer, ISGF3
  p-STAT1 dimer:KPNA1 = any of ISGF3:KPNA1, p-Y701-STAT1:KPNA1
  ISGF3:KPNA1 = complex of ISGF3, KPNA1
  p-Y701-STAT1:KPNA1 = complex of p-Y701-STAT1-1 dimer, KPNA1
PMID: 22520844, 10353244, 11927559, 20643137, 12048190
Leads to: step 14

Step 14. p-STAT1dimer:KPNA1 binds KPNB1
Inputs: p-STAT1 dimer:KPNA1 + 2 KPNB1
Outputs: p-STAT1 dimer:KPNA1:KPNB1
Location: cytosol
Upon viral infection, type I interferons (IFNs) (such as IFN-a/b) stimulate the transcription of antiviral interferon-stimulated genes (ISGs) by triggering phosphorylation, dimerization of signal transducer and activator of transcription 1 (STAT1) and STAT2, formation of interferon-stimulated gene factor 3 (ISGF3) complex with interferon regulatory factor 9 (IRF9), and nuclear translocation of of ISGF3 complex (Stark GR et al. 2012). STAT1 contains a nonclassical nuclear localization signal (NLS) sequence which is exposed only upon phosphorylation‑induced homo‑ or heterodimerization of STAT1 (Nardozzi J et al. 2010; Fagerlund R et al. 2002; McBride KM et al. 2002). In the cytoplasm, the nonclassical NLS of STAT1 dimers is initially recognized by an adaptor molecule, importin subunit α‑5 (also known as karyopherin subunit α‑1 or KPNA1) (McBride KM et al. 2002; Nardozzi J et al. 2010). KPNA1 then recruits importin β‑1 (karyopherin subunit β‑1 or KPNB1) via the N‑terminal importin β binding (IBB) domain of KPNA1 to form the NLS‑cargo:KPNA1:KPNB1 ternary complex (Cingolani G et al. 1999). The formed NLS‑cargo:KPNA1:KPNB1 complex is targeted to the nuclear pore complex (NPC) and then passes through nuclear pores via the interaction of KPNB1 with phenylalanine-glycine repeats (FG- repeats) (Moroianu J et al. 1995; McBride KM et al. 2002; Otsuka S et al. 2008; Chook  YM & Süel KE. 2011). Many viruses encode proteins that subvert nuclear transport of activated STAT1 to antagonize the IFN signaling pathway (Shen Q et al. 2021). For example, severe acute respiratory syndrome coronavirus type 1 (SARS‑CoV-1) encodes an accessory protein orf6 which is thought to block the nuclear import of STAT1 by binding and tethering KPNA2 and KPNB1 to the endoplasmic reticulum (ER)/Golgi intermediate compartment (ERGIC) thus limiting free KPNB1 in the cytoplasm and reducing the p-STAT1:KPNA1:KPNB1 complex formation (Frieman M et al. 2007). Similar findings were reported for SARS-CoV-2 orf6 which interacts with KPNA2 (Xia H et al. 2020) and blocks the nuclear import of STAT1 (Lei X et al. 2020). In addition, SARS-CoV-2 orf6 also blocks STAT1 nuclear translocation by interacting with the NUP98:RAE1 complex. This disrupts the interaction between NUP98 and the p-STAT1:KPNA1:KPNB1 complex, thus preventing the docking of this complex at the nuclear pore (Miorin L et al. 2020).
Where:
  p-STAT1 dimer:KPNA1:KPNB1 = any of ISGF3:KPNA1:KPNB1, p-Y701-STAT1:KPNA1:KPNB1
  ISGF3:KPNA1:KPNB1 = complex of ISGF3:KPNA1, KPNB1
  p-Y701-STAT1:KPNA1:KPNB1 = complex of p-Y701-STAT1-1 dimer, KPNB1, KPNA1
PMID: 33097660, 22520844, 10353244, 7604027, 21029754, 11927559, 34097873, 17596301, 18845677, 20643137, 12048190
Leads to: step 15, step 18

Step 15. Translocation of ISGF3 complex to nucleus
Inputs: ISGF3:KPNA1:KPNB1 [cytosol]
Outputs: KPNA1 [nucleoplasm] + ISGF3 [nucleoplasm] + KPNB1 [nucleoplasm]
The resultant ISGF3 trimeric complex then migrates to the nucleus and binds to interferon-stimulated response elements (ISREs). IRF9 is the DNA binding part of this ISGF3 complex. These ISREs are present in the promoters of a subset of ISGs (interferon stimulated genes), such as promyelocytic leukemia (PML), ISG15 ubiquitin-like modifier (ISG15), interferon-induced protein with tetratricopeptide repeats 2 (ISG54) and interferon alpha-inducible protein 6 (IFI6) to elicit an antiviral response.
PMID: 17351669
Leads to: step 16

Step 16. ISGF3 binds the ISRE promoter elements in IFN-stimulated genes
Inputs: ISGF3 + Type I IFN-regulated genes with ISRE promoter elements
Outputs: ISGF3 bound to ISRE promotor elements
Location: nucleoplasm
Effects of IFNs result from induction of a subset of genes, called IFN stimulated genes (ISGs). These ISGs are mainly implicated in anti-viral, anti-angiogenic, immunomodulatory, cell cycle inhibitory effects and apoptotic functions. All IFNA/B-stimulated genes have a conserved region of about 15bp in their promoter called the Interferon Stimulation Response Element (ISRE). The transcription factor ISGF3 binds to this ISRE and induce the transcription of these genes by IFN.
Where:
  Type I IFN-regulated genes with ISRE promoter elements = any of PSMB8 gene, IFI27 gene, IP6K2 gene, ISG20 gene, ADAR gene, ISG15 gene, OAS genes, IFI35 gene, Class I MHC heavy chain genes, RSAD2 gene, MX GTPases genes, IFIT2 gene, IFIT3 gene, IFITM1 gene, IFITM2 gene, GBP2 gene, XAF1 gene, RNASEL gene, IFITM3 gene, IFI6 gene, EGR1 gene, BST2 gene, IFIT1 gene, IRF 1-9 genes, SAMHD1 gene, IFIT5 gene, EIF2AK2 gene, IRF9 gene
  OAS genes = any of OAS1 gene, OAS2 gene, OAS3 gene, OASL gene
  Class I MHC heavy chain genes = any of HLA-A gene, HLA-B gene, HLA-C gene, HLA-E gene, HLA-F gene, HLA-G gene, HLA-H gene
  MX GTPases genes = any of MX1 gene, MX2 gene
  IRF 1-9 genes = any of IRF1 gene, IRF2 gene, IRF3 gene, IRF4 gene, IRF5 gene, IRF6 gene, IRF7 gene, IRF8 gene, IRF9 gene
  ISGF3 bound to ISRE promotor elements = complex of ISGF3, Type I IFN-regulated genes with ISRE promoter elements
PMID: 18575461, 7540766, 9861020, 12766484
Leads to: step 17

Step 17. Expression of IFN-induced genes
Inputs: Type I IFN-regulated genes with ISRE promoter elements [nucleoplasm]
Outputs: RNASEL [cytosol] + XAF1 [cytosol] + EGR1 [nucleoplasm] + IFIT1 [cytosol] + IFITM3 [plasma membrane] + IFIT2 [cytosol] + GBP2 [cytosol] + ISG20 [nucleoplasm] + IFITM1 [plasma membrane] + IFIT3 [cytosol] + IP6K2 [nucleoplasm] + Mx GTPases [cytosol] + SAMHD1 [nucleoplasm] + ISG15 [cytosol] + IFI6 [plasma membrane] + BST2 [plasma membrane] + RSAD2 [endoplasmic reticulum membrane] + PSMB8 [nucleoplasm] + IFITM2 [plasma membrane] + IFIT5 [cytosol] + EIF2AK2 [cytosol] + Class I MHC heavy chain (MHC HC) [lumenal side of endoplasmic reticulum membrane] + ADAR [nucleoplasm] + IFI35 [cytosol] + OAS proteins [cytosol] + IRF 1-9 [cytosol] + IFI27 [mitochondrial outer membrane]
Activated by: ISGF3 bound to ISRE promotor elements [nucleoplasm] (active unit: ISGF3)
Around 300 IFN-induced genes have been identified from different oligonucleotide microarray studies in melanoma (WM9) and fibrosarcoma (HT1080) cell lines as well as from human dendritic cells treated with IFN. Only the proteins which are well studied and their function characterized are represented here.
Where:
  Mx GTPases = any of MX2, MX1
  Class I MHC heavy chain (MHC HC) = any of HLA-A, HLA-C, HLA-E, HLA-F, HLA-G, class I MHC B7 (HLA-B), HLA-H
  OAS proteins = any of OAS1, OAS2, OAS3, OASL
  IRF 1-9 = any of IRF1, IRF2, IRF3, IRF4, IRF5, IRF6, IRF7, IRF8, IRF9
PMID: 14769151, 6162102, 688397, 1730654, 23121362, 11337497, 16009940, 30485383, 12766484, 12029096, 9096384, 11092454, 6548414, 15047845, 2211721, 11404376, 9861020
Leads on, in another pathway, to: GBP2 prenylation (in GBP-mediated host defense); GBP5 prenylation (in GBP-mediated host defense); PKR forms a dimer (in PKR-mediated signaling); IFI44, IFI44L binds FKBP5 (in Modulation of host responses by IFN-stimulated genes); SAMHD1:Zn2+ tetramer hydrolyzes dNTP to nucleoside and triphosphate (in Nucleotide catabolism); p-PKR dimer localizes to the nucleus (in PKR-mediated signaling)

Step 18. Translocation of p-STAT1:p-STAT1 dimer to nucleus
Inputs: p-Y701-STAT1:KPNA1:KPNB1 [cytosol]
Outputs: KPNA1 [nucleoplasm] + p-Y701-STAT1 dimer [nucleoplasm] + KPNB1 [nucleoplasm]
IFNA-activated-factor (AAF) translocates to nucleus and then promotes the expression of a distinct set of gamma activated sequence (GAS)-driven genes like IRF1. IRF1, in turn, induces the transcription of ISG15, ISG54 and IFI6 genes. This second pathway of STAT1 homodimer formation is primarily activated by IFNG and is likely to account for some of the functional overlap between type I and type II IFNs.
Where:
  p-Y701-STAT1 dimer = complex of 2 p-STAT1(701)
  p-STAT1(701): with O4'-phospho-L-tyrosine at 701
PMID: 7510216

Step 19. IFNAR1:TYK2 binds TYK2 inhibitors
Inputs: TYK2 inhibitors [cytosol] + IFNAR1:TYK2 [plasma membrane]
Outputs: IFNAR1:TYK2:TYK2 inhibitors [plasma membrane]
Non-receptor tyrosine-protein kinase TYK2 binds and is inhibited by several small molecule drugs (Clark et al. 2014, Gibbons et al. 2012). TYK2 is related to the Janus kinases (JAKs) family of intracellular tyrosine kinases that play an essential role in the signaling of numerous cytokines that have been implicated in the pathogenesis of inflammatory diseases. Drugs that inhibit these kinases are thus plausible candidates for treatment of severe host inflammatory reactions to viral infection (Richardson et al. 2020, Stebbing et al. 2020).
PMID: 24417533, 32113509, 23061660, 32032529

Step 20. ABCE1 binds RNASEL, inhibiting it
Inputs: ABCE1 + RNASEL dimer
Outputs: ABCE1:RNASEL dimer
Location: mitochondrial matrix
2-5A-dependent ribonuclease (RNASEL) is an endoribonuclease that is activated in the interferon (IFN) antiviral response. Its anti-viral effects are probably a combination of induction of apoptosis, cleavage of viral mRNA and induction of other anti-viral genes. ATP-binding cassette sub-family E member 1 (ABCE1, aka RNase L inhibitor, RLI) directly interacts with RNASEL and inhibits its endoribonuclease activity, thus antagonising the anti-viral effect of the IFN-regulated 2-5A/RNase L pathway (Martinand et al. 1998, Martinand et al. 1999, Le Roy et al. 2001).
Where:
  RNASEL dimer = complex of 2 RNASEL
  ABCE1:RNASEL dimer = complex of ABCE1, RNASEL dimer
PMID: 9847332, 11585831, 9660177

Participating genes (sub-pathways included) (84): 47205819, 4960, 7462, 7637, 8338, 8339, 8340, ABCE1, ADAR, BST2, EGR1, EIF2AK2, GBP2, HLA-A, HLA-B, HLA-C, HLA-E, HLA-F, HLA-G, HLA-H, IFI27, IFI35, IFI6, IFIT1, IFIT2, IFIT3, IFIT5, IFITM1, IFITM2, IFITM3, IFNA1, IFNA10, IFNA14, IFNA16, IFNA17, IFNA2, IFNA21, IFNA4, IFNA5, IFNA6, IFNA7, IFNA8, IFNAR1, IFNAR2, IFNB1, IP6K2, IRF1, IRF2, IRF3, IRF4, IRF5, IRF6, IRF7, IRF8, IRF9, ISG15, ISG20, JAK1, KPNA1, KPNB1, MX1, MX2, OAS1, OAS2, OAS3, OASL, PSMB8, PTPN1, PTPN11, PTPN6, RNASEL, RPS27A, RSAD2, SAMHD1, SOCS1, SOCS3, STAT1, STAT2, TYK2, UBA52, UBB, UBC, USP18, XAF1
Severe acute respiratory syndrome coronavirus 2 genes: N